APEX1 (APEX nuclease (multifunctional DNA repair enzyme) 1)
Signalling relations curated in SPIKE. Organism: Homo sapiens.

- Member of: APE1-TRX (complex)
- Upstream: GAPDH activates (+) APEX1 [Azam 2008, PMID 18776186]
- Upstream: 6-4PPs activates (+) APEX1 by physical interaction [Vrouwe 2011, PMID 21224401]
- Upstream: GZMA inhibits (-) APEX1 by protein degradation [Fan 2003, PMID 12524539]
- Upstream: TDG activates (+) APEX1 by physical interaction [Tini 2002, PMID 11864601]
- Upstream: RECQL4 activates (+) APEX1 by mrna stability [Schurman 2009, PMID 19567405]
- Upstream: SIRT1 activates (+) APEX1 by deacetylation [Yamamori 2010, PMID 19934257]
- Upstream: MDM2 regulates (effect not stated) APEX1 by ubiquitination [Busso 2010, PMID 20711647]
- Upstream: EP300 activates (+) APEX1 by acetylation. that the acetylation did not affect its AP endonuclease (APE) activity. Rather, it is the gene repressor function of APE1 that was enhanced by the acetylation [EMBO J 22:6299,6309]. As a co-repressor, APE1 suppresses the parathyroid hormone (PTH) gene expression through the consensus DNA element nCaRE [Busso 2010, PMID 20711647]
- Upstream: 911-complex activates (+) APEX1 by physical interaction [Gembka 2007, PMID 17426133]
- Upstream: ROS/RNS activates (+) APEX1 [Pines 2005, PMID 16077024]
- Downstream: APEX1 activates (+) the regulation of CDKN1A by TP53 by transcription regulation, acting on TP53 [Yuan 2009, PMID 18786561]
- Downstream: APEX1 activates (+) AP-1_I, acting on FOSL1 [Yuan 2009, PMID 18786561]
- Downstream: APEX1 activates (+) HIF, acting on ARNT [Lando 2000, PMID 10671489]
- Downstream: APEX1 activates (+) the regulation of NFkB by Glutathione by mrna stability, acting on Glutathione [Ando 2008, PMID 18586825]
- Downstream: APEX1 activates (+) the regulation of NFkB by TXN by mrna stability, acting on TXN [Ando 2008, PMID 18586825]
- Downstream: APEX1 inhibits (-) PTH by transcription regulation [Bhakat 2003, PMID 14633989]
- Downstream: APEX1 activates (+) STAT3 by physical interaction [Ray 2010, PMID 20032196]
- Downstream: APEX1 activates (+) DNA glycosylases, acting on CCNO [Zharkov 2008, PMID 18259689]
- Downstream: APEX1 activates (+) the regulation of SSB by AP, acting on AP [Fung 2005, PMID 15694346]
- Downstream: APEX1 activates (+) EGR1 by physical interaction [Vascotto 2009, PMID 19180539]
- Downstream: APEX1 activates (+) TP53 by physical interaction [Lukosz 2009, PMID 19737086] [Vascotto 2009, PMID 19180539]
- Downstream: APEX1 activates (+) NFkB by physical interaction, acting on RELB [Lukosz 2009, PMID 19737086] [Vascotto 2009, PMID 19180539]
- Downstream: APEX1 activates (+) FOS by physical interaction [Vascotto 2009, PMID 19180539]
- Interacts with: HIF1A (IP) [PMID 16189514]; UBE2I (IP) [PMID 16713569]; HMGB2 (IP) [PMID 16189514]; HMGB1 (IP) [PMID 17803946]; HLA-B (Y2H) [PMID 17145710]; XRCC1 (IP) [PMID 16713569]; STAT3 (IP) [PMID 20032196]; FEN1 (IP) [PMID 11601988, 16189514]; PCNA (IP) [PMID 16189514]; PAK2 (Y2H) [PMID 17145710]; TRAF6 (Y2H) [PMID 17145710]; TP53 (IP) [PMID 16713569]; TXN [PMID 9108029]; XRCC6 (IP) [PMID 16189514]; NME1 (IP) [PMID 16189514]; ARF6 (Y2H) [PMID 17145710]; MUTYH (IP) [PMID 16189514]; SET (IP) [PMID 16189514]; EIF1B (Y2H) [PMID 17145710]; MCC (Y2H) [PMID 17145710]; CCNA1 (Y2H) [PMID 17145710]; HSPA1B [PMID 10629618]; HSPA1A (IP) [PMID 16713569]; DCTN1 (IP) [PMID 16189514]; EIF6 (Y2H) [PMID 17145710]
- Interacts with: POLB (Y2H) [PMID 9207062]